8(S)-HPETE (cpd10520) in ModelSEED biochemistry

formula C20H31O4, charge -1, mass 335.0; SMILES CCCCC/C=C\C/C=C\C=C\[C@H](C/C=C\CCCC(=O)[O-])OO; InChIKey QQUFCXFFOZDXLA-VYOQERLCSA-M

Synonyms: (5Z,8S,9E,11Z,14Z)-8-hydroperoxyicosa-5,9,11,14-tetraenoate; (5Z,9E,11Z,14Z)-(8R)-8-hydroperoxyicosa-5,9,11,14-tetraenoate; (5Z,9E,11Z,14Z)-(8S)-8-Hydroperoxyeicosa-5,9,11,14-tetraenoic acid; (5Z,9E,11Z,14Z)-(8S)-8-Hydroperoxyicosa-5,9,11,14-tetraenoic acid; (5Z,9E,11Z,14Z)-(8S)-8-hydroperoxyeicosa-5,9,11,14-tetraenoate; (5Z,9E,11Z,14Z)-(8S)-8-hydroperoxyicosa-5,9,11,14-tetraenoate; (8S)-HpETE; (8S)-HPETE

KEGG C14823; MetaCyc 5Z9E11Z14Z-8R-8-HYDROPEROXYICOSA-TETRAEN, 5Z9E11Z14Z-8S-8-HYDROPEROXYICOSA-TETRAEN; ChEBI 75322

Formed in:
- O2 + Arachidonate => 8(S)-HPETE (rxn04859, EC 1.13.11.-, 1.13.11.40)
- H2O + 8(S)-HETE => 2 GSH + 8(S)-HPETE (rxn60568)
Consumed in:
- 8(S)-HPETE => (5Z,11Z,14Z)-(8S,9S,10R)-10-hydroxy-8,9-epoxyicosa-5,11,14-trienoate (rxn41962)
- 8(S)-HPETE => H2O + (5Z,9E,11Z,14Z)-8-oxoicosa-5,9,11,14-tetraenoate (rxn47105)
- 8(S)-HPETE => (10R)-hydroxy-(8S,9S)-epoxy-(5Z,11Z,14Z)-eicosatrienoate (rxn50741)
- O2 + 8(S)-HPETE => (8S,15S)-dihydroperoxy-(5Z,9E,11Z,13E)-eicosatetraenoate (rxn53046)